ttc4 (ZFIN:ZDB-GENE-040426-1021)
GO-CAM causal activity model. Organism: Danio rerio.

Annotated activities:
- ttc4 acts causally upstream of or within determination of heart left/right asymmetry [mutant phenotype: PMID 25860617]
- ttc4 acts causally upstream of or within cilium assembly [mutant phenotype: PMID 25860617]
- ttc4 acts causally upstream of or within otolith morphogenesis [mutant phenotype: PMID 25860617]
Other statements:
- ttc4 has no recorded location [no data found: GO_REF:0000015]